RPL21: innate immunity interactions
Curated in InnateDB. Organism: Homo sapiens.

- RNF2 interacts with RPL21 (physical association). anti bait coimmunoprecipitation, epithelial cell, prostate gland, PMID 24457600; affinity chromatography technology, PMID 24457600